SynGO synapse annotation of Sos1
GO-CAM causal activity model. Organism: Rattus norvegicus.
Rationale: Figure 1: Sos1 was enriched in PSD biochemical fractions prepared from rat forebrain. Figure 5: electron microscopy of Sos1 in Rat hippocampus showed localization to the PSD. "Similar immunoreactive aggregates (arrows in Fig. 5a) and a profile view of densely stained PSD (arrowheads in Fig. 5b and c) on the dendritic shaft and in the spines were observed for Sos immunoreactivity. Cytoskeletons in the dendrites were also immunoreactive for Sos. Presynaptic structures were negative for Sos. The specificity of the staining for both antibodies was confirmed by the lack of staining with non-immune immunoglobulins (not shown).". Experimental description: M&M: "Male Wistar rats (4 weeks old) were examined immunohistochemically at both the light and electron microscopic levels." antibody: rabbit polyclonal anti-Sos1 (Son of sevenless) from Transduction Laboratories

Annotated activities:
1. activity of Sos1 [cell fractionation, electron microscopy, immunodetection assay, qualitative western immunoblotting: PMID 10517950]
   occurs in: postsynaptic density (part of glutamatergic synapse (part of forebrain)) [PMID 10517950]

2. activity of Sos1 [cell fractionation, electron microscopy, immunodetection assay, qualitative western immunoblotting: PMID 10517950]
   occurs in: postsynaptic density (part of glutamatergic synapse (part of hippocampal formation)) [PMID 10517950]

Gene products: Sos1